Candidate Homo sapiens genes, from OCR of the figure and alias matching: APEH, KATNB1, F11R, TSTD1, DLX3, TDO2, KMO

Caption: Anaplasma phagocytophilum (Aph shown as grey circle) and hemin (H in black circle) increases the activity of TDO that leads to increased accumulation of L-kynurenine. Hemin and bacterial-mediated TDO activity and L-kynurenine accumulation scavenge and inhibit ROS resulting in favorable condition for A. phagocytophilum growth and survival. L-kynurenine in the presence of hemin allows rapid bacterial growth. However, conversion of L-kynurenine to 3-HK by KMO produces hydrogen peroxide (H2O2) that probably controls the bacterial infection. The conversion of L-kynurenine to KA inhibits ROS production probably through its agonist action on NMDR. This could lead to the block of L-glutamate release and activation of NADPH oxidase. At low concentration, KA may support A. phagocytophilum growth probably through inducing L-glutamate release that prevents NADPH oxidase activation. Hemin could induce auto oxidation of 3-HK to hydroxanthommatin that can scavenge ROS through its action on superoxide anion. The metabolism of L-kynurenine and 3-HK could improve the level of L-glutamate release in the cells through direct participation of KAT reaction or after transamination of alpha-ketoglutarate by alanine transaminase (ALT) in the presence of L-alanine from KNYU reaction. L-glutamate can directly participate in A. phagocytophilum TCA cycle (Aph TCA in grey circles) or can be used to synthetize arginine to facilitate A. phagocytophilum survival. Finally, in the absence of hemin, KAT can prevent the accumulation of 3-HK by its conversion to XA, thereby facilitating A. phagocytophilum growth in tick cells.
Paper: Rickettsial pathogen uses arthropod tryptophan pathway metabolites to evade reactive oxygen species in tick cells. Mustapha Dahmani, et al. Cell Microbiol. ;22(10):e13237-e13237. PMC7483324, F7
Pathway figure: The role of L-tryptophan metabolites and hemin in influencing A. phagocytophilum growth and redox state of tick cells
